Reaction: 1-alkyl-2-acetyl-sn-glycero-3-phosphocholine acetohydrolase
KEGG reaction R04452

## Equation
2-Acetyl-1-alkyl-sn-glycero-3-phosphocholine + H2O <=> 1-Organyl-2-lyso-sn-glycero-3-phosphocholine + Acetate

## Compounds
- H2O (C00001, H2O)
- Acetate (C00033, C2H4O2)
- 1-Organyl-2-lyso-sn-glycero-3-phosphocholine (C04317, C8H20NO6PR)
- 2-Acetyl-1-alkyl-sn-glycero-3-phosphocholine (C04598, C10H22NO7PR)

## Substrate-product pairs
- 1-Organyl-2-lyso-sn-glycero-3-phosphocholine / 2-Acetyl-1-alkyl-sn-glycero-3-phosphocholine (RC00037)
- Acetate / 2-Acetyl-1-alkyl-sn-glycero-3-phosphocholine (RC00094)

## Pathways
- Ether lipid metabolism (map00565)
- Metabolic pathways (map01100)

## Enzymes
- 1-alkyl-2-acetylglycerophosphocholine esterase (EC 3.1.1.47)

## Orthologs
- platelet-activating factor acetylhydrolase (PLA2G7, PAFAH, K01062): human PAFAH2, PLA2G7
- platelet-activating factor acetylhydrolase IB subunit alpha (PAFAH1B1, LIS1, K16794): human PAFAH1B1; budding yeast PAC1
- platelet-activating factor acetylhydrolase IB subunit beta/gamma (PAFAH1B2_3, K16795): human PAFAH1B2, PAFAH1B3

## Cross-references
- RHEA: 17780
